phytyl phosphate + CTP = phytyl diphosphate + CDP
Rhea reaction RHEA:49276

Left side:
- phytyl phosphate [phytyl phosphate(2−)]: CHEBI:75483; formula C20H39O4P, charge -2; SMILES C/C(=C\COP(=O)([O-])[O-])CCC[C@H](C)CCC[C@H](C)CCCC(C)C
- CTP [CTP(4−)]: CHEBI:37563; formula C9H12N3O14P3, charge -4; SMILES Nc1ccn([C@@H]2O[C@H](COP(=O)([O-])OP(=O)([O-])OP(=O)([O-])[O-])[C@@H](O)[C@H]2O)c(=O)n1
Right side:
- phytyl diphosphate [phytyl diphosphate(3−)]: CHEBI:75434; formula C20H39O7P2, charge -3; SMILES C/C(=C\COP(=O)([O-])OP(=O)([O-])[O-])CCC[C@H](C)CCC[C@H](C)CCCC(C)C
- CDP [CDP(3−)]: CHEBI:58069; formula C9H12N3O11P2, charge -3; SMILES Nc1ccn([C@@H]2O[C@H](COP(=O)([O-])OP(=O)([O-])[O-])[C@@H](O)[C@H]2O)c(=O)n1
Reaction SMILES (left to right): C/C(=C\COP(=O)([O-])[O-])CCC[C@H](C)CCC[C@H](C)CCCC(C)C.NC1=NC(=O)N([C@@H]2O[C@H](COP(=O)([O-])OP(=O)([O-])OP(=O)([O-])[O-])[C@@H](O)[C@H]2O)C=C1>>C/C(=C\COP(=O)([O-])OP(=O)([O-])[O-])CCC[C@H](C)CCC[C@H](C)CCCC(C)C.NC1=NC(=O)N([C@@H]2O[C@H](COP(=O)([O-])OP(=O)([O-])[O-])[C@@H](O)[C@H]2O)C=C1
Status: approved, chemically balanced.
Gene Ontology function: GO:0102763 phytyl-P kinase activity
Specific form of: phytyl phosphate + a ribonucleoside 5'-triphosphate = phytyl diphosphate + a ribonucleoside 5'-diphosphate (RHEA:38099)

Enzymes curated in Swiss-Prot (1 proteins, 1 organisms):
- Arabidopsis thaliana (Mouse-ear cress): VTE6, Protein VTE6, chloroplastic (Q9SYM0; physiological direction left-to-right; experimental; PMID:26452599)

Literature: PMID:26452599
